RHEA:57964: germacreene A acid 8beta-hydroxylase

Enzyme classification: EC 1.14.14.168, germacreene A acid 8beta-hydroxylase
Equation: germacra-1(10),4,11(13)-trien-12-oate + reduced [NADPH--hemoprotein reductase] + O2 = 8beta-hydroxygermacra-1(10),4,11(13)-trien-12-oate + oxidized [NADPH--hemoprotein reductase] + H2O + H(+)
Left side:
- germacra-1(10),4,11(13)-trien-12-oate: CHEBI:61301; formula C15H21O2, charge -1; SMILES C=C(C(=O)[O-])[C@H]1C/C=C(\C)CC/C=C(\C)CC1
- reduced [NADPH--hemoprotein reductase]: GENERIC:11964; reactive part FMNH2 (CHEBI:57618)
- O2 [dioxygen]: CHEBI:15379; formula O2, charge 0; SMILES O=O
Right side:
- 8beta-hydroxygermacra-1(10),4,11(13)-trien-12-oate [8β-hydroxygermacra-1(10),4,11(13)-trien-12-oate]: CHEBI:142464; formula C15H21O3, charge -1; SMILES C=C(C(=O)[O-])[C@H]1C/C=C(\C)CC/C=C(\C)C[C@H]1O
- oxidized [NADPH--hemoprotein reductase]: GENERIC:11965; reactive part FMN (CHEBI:58210)
- H2O [water]: CHEBI:15377; formula H2O, charge 0; SMILES O
- H(+) [hydron]: CHEBI:15378; formula H, charge 1; SMILES [H+]
Reaction SMILES (left to right): C=C(C(=O)[O-])[C@H]1C/C=C(\C)CC/C=C(\C)CC1.CC1=C(C)C=C2C(=C1)NC1=C(NC(=O)NC1=O)N2C[C@H](O)[C@H](O)[C@H](O)COP(=O)([O-])[O-].O=O>>C=C(C(=O)[O-])[C@H]1C/C=C(\C)CC/C=C(\C)C[C@H]1O.CC1=C(C)C=C2C(=C1)/N=C1/C(=O)[N-]C(=O)N=C1N2C[C@H](O)[C@H](O)[C@H](O)COP(=O)([O-])[O-].[H]O[H].[H+]
Status: approved, chemically balanced.
Gene Ontology function: GO:0102614 germacrene A acid 8beta-hydroxylase activity

Enzymes curated in Swiss-Prot (2 proteins, 2 organisms):
- Helianthus annuus (Common sunflower): CYP71BL1, Germacrene A acid 8-beta-hydroxylase (F8S1H3; physiological direction left-to-right; experimental; PMID:21515683, PMID:29758164)
- Inula hupehensis (Inula helianthus-aquatilis subsp. hupehensis): CYP71BL6, Germacrene A acid 8-beta-hydroxylase (A0A2H4DGV8; physiological direction left-to-right; experimental; PMID:29086444)

Literature: PMID:29758164, PMID:29086444
